Pathway figure: Regulation amongst the Wnt/Beta-catenin, LPA and TGFB/Smad signaling pathways and YAP/TAZ of the Hippo pathway
Paper: Mutual regulation of the Hippo/Wnt/LPA/TGF-β signaling pathways and their roles in glaucoma (Review). Xin Wang, et al. Int J Mol Med. 2018 Mar;41(3):1201-1212. PMC5819904, Figure 5
Text mining of the figure suggests these Homo sapiens genes: LPA, EGF, LATS1, MST1, APC, RHO, CAT

Caption: Regulation amongst the Wnt/β-catenin, LPA and TGF-β/Smad signaling pathways and YAP/TAZ of the Hippo pathway. The Wnt/β-catenin, LPA and TGF-β/Smad signaling pathways are all involed in the regulation of the pathogenesis of glaucoma. LPA, lysophosphatidic acid; TGF-β, transforming growth factor-β; YAP, Yes-associated protein; TAZ, transcriptional co-activator with PDZ-binding motif; Ex, expanded; Mer, Merlin; Sav, Salvador; Hpo, Hippo; Wts, Warts; Yki, Yorkie; Sd, Scalloped; S1P, sphingosine-1-phosphate; LPA, lysophosphatidic acid; GPCR, G-protein-coupled receptor; EGF, epidermal growth factor; IGF, insulin-like growth factor; S1PR, sphingosine-1-phosphate receptor; LPAR, Lysophosphatidic acid receptor; Mst1/2, Hpo orthologs; Lats1/2, Wts orthologs; Sav1, Sav orthologs; Mob, Mats orthologs; G1, the gap before DNA replication; S, DNA synthetic phase; TEAD, transcriptional enhancer activator domain; sFRP1, Secreted frizzled-related protein 1; OHT, ocular hypertensive; FzdR, Frizzled Receptors; LRP5/6R, low-density lipoprotein receptor-related protein 5 or 6; Dvl, Dishevelled; Axin, axis inhibition protein; APC, adenomatous polyposis coli; GSK3, glycogen synthase kinase 3; CK1, casein kinase 1; β-cat, β-catenin; TCF, T-cell factor family; LEF, lymphocyte enhancer-binding factor. Axin, axis inhibition protein; ATX, autotaxin; ECM, extracellular matrix; FN, fibronectin; LM, laminin; POAG, primary open-angle glaucoma.
